Organism: Homo sapiens
Source: CORUM
Purification: bioluminescence resonance energy transfer
Reference: PMID 37187093

Subunits (2):
- CNR2 (cannabinoid receptor 2): Cannabinoid receptor 2
- LPAR5 (lysophosphatidic acid receptor 5): Lysophosphatidic acid receptor 5

Complex: CNR2-LPAR5 complex
Both cannabinoid receptor 2 (CB2) and lysophosphatidic acid receptor 5 (LPA5) were co-localized in the plasma membrane in the absence of agonists, and the receptors were co-internalized upon activation of either receptor alone or both receptors together. Co-expression of the receptors significantly increased cell proliferation and migration by increasing Akt phosphorylation and tumor progression-related gene expression, whereas no such effect was seen upon expression of either receptor alone (PMID: 37187093).
Functions: G protein-coupled receptor signaling pathway; cannabinoid signaling pathway; regulation of cell population proliferation; lysophosphatidic acid receptor activity
Disease: Cannabinoid receptor 2 (CB2) and lysophosphatidic acid receptor 5 (LPA5) are both classified as G-protein coupled receptors (GPCRs) activated by bioactive lipids and are highly expressed in colon cancer cells (PMID: 37187093).
